Simplified image displaying the results of TGF-Beta-induced CTGF expression mediated via the ERK/ADAM17/RSK1/C/EBPB pathway in human lung epithelial cells
TGF-β Induced CTGF Expression in Human Lung Epithelial Cells through ERK, ADAM17, RSK1, and C/EBPβ Pathways. Shu-Ching Ou, et al. Int J Mol Sci. 2020 Dec;21(23):9084. PMC7731197, F9

Simplified image displaying the results of TGF-β-induced CTGF expression mediated via the ERK/ADAM17/RSK1/C/EBPβ pathway in human lung epithelial cells. TGF-β activated the ERK/ADAM17/RSK1/C/EBPβ signaling pathway, which in turn initiates binding of C/EBPβ to the CTGF promoter and ultimately induces CTGF expression in human lung epithelial cells. Moreover, ADAM17 and CTGF participated in TGF-β-induced FN expression.

Possible Homo sapiens genes, matched automatically to the figure's text: TGFB1, TGFB2, TGFB3, MAPK3, MAPK1, ADAM17, RPS6KA1
